Organism: Arabidopsis thaliana
Source: PlantGSEA

Genes (34):
- AAP6 (amino acid permease 6)
- ACA1
- ADH1 (alcohol dehydrogenase 1)
- ASN1 (glutamine-dependent asparagine synthase 1)
- AT1G13470 (hypothetical protein (DUF1262))
- AT1G57630 (Toll-Interleukin-Resistance (TIR) domain family protein)
- AT1G66090 (Disease resistance protein (TIR-NBS class))
- AT1G66100 (Plant thionin)
- AT1G68600 (aluminum activated malate transporter family protein)
- AT2G28780 (P-hydroxybenzoic acid efflux pump subunit)
- AT3G01830 (Calcium-binding EF-hand family protein)
- AT3G10930 (uncharacterized protein)
- AT4G01390 (TRAF-like family protein)
- AT4G27280 (Calcium-binding EF-hand family protein)
- AT4G33070 (Thiamine pyrophosphate dependent pyruvate decarboxylase family protein)
- AT5G20790 (uncharacterized protein)
- AT5G46900 (Bifunctional inhibitor/lipid-transfer protein/seed storage 2S albumin superfamily protein)
- AT5G52760 (Copper transport protein family)
- AT5G54530 (serine protease, putative (Protein of unknown function, DUF538))
- BGLU18 (beta glucosidase 18)
- CORI3 (Tyrosine transaminase family protein)
- FSD1 (Fe superoxide dismutase 1)
- MEE3 (Homeodomain-like superfamily protein)
- NATA1 (Acyl-CoA N-acyltransferases (NAT) superfamily protein)
- PDF1.2 (plant defensin 1.2)
- QQS (qua-quine starch)
- SRG3 (senescence-related gene 3)
- STZ (salt tolerance zinc finger)
- SUS4 (sucrose synthase 4)
- TAT3 (tyrosine aminotransferase 3)
- TBL26 (TRICHOME BIREFRINGENCE-LIKE 26)
- UMAMIT14 (nodulin MtN21 /EamA-like transporter family protein)
- VSP1 (vegetative storage protein 1)
- WRKY40 (WRKY DNA-binding protein 40)

Gene set: RUBIN_LBD38-FN/WT-FN_UP
Up-regulated by lbd38 FN vs. WT FN (Dataset 2 PubmedID:19933203)
Collection: Literature
